Altered metabolic pathways in ALV-J infected CEF cells
Metabolomics analysis of CEF cells infected with avian leukosis virus subgroup J based on UHPLC-QE-MS. Menglu Xu, et al. Poult Sci. 2024 Jun;103(6). PMC11017069, F5

Schematic overview of altered metabolic pathways in ALV-J infected CEF cells. The metabolites were shown in different colors according to their changes. Red: upregulated; Blue: downregulated; Black: unchanged

Candidate Homo sapiens genes, from OCR of the figure and alias matching: NT5C2, ATP8A2, WDTC1, XPNPEP1, SLC25A1, CARD16, MATN1, SERPINA3, ACTG1, ACTG2, FHL5, ACOT7, ACTBL2, POTEKP, POTEM
